RNF11
Organism: Homo sapiens
Identifier: Q9Y3C5
Protein name: RING finger protein 11

Regulation collected from pathway and interaction resources:
1. WWP1 (NEDD4-like E3 ubiquitin-protein ligase WWP1) inhibits RNF11 [HINT, HPRD, Lit-BM-17, SPIKE, Wang; PMID 18724389, 15231748, 16713569]
2. AKT1 (RAC-alpha serine/threonine-protein kinase) inhibits RNF11 [HPRD, PhosphoSite, SIGNOR, dbPTM, iPTMnet; PMID 16123141]
3. BIRC6+RPS27A complex activates RNF11 [SIGNOR; PMID 34199813]
4. BIRC6+UBA52 complex activates RNF11 [SIGNOR; PMID 34199813]
5. BIRC6+UBB complex activates RNF11 [SIGNOR; PMID 34199813]
6. BIRC6+UBC complex activates RNF11 [SIGNOR; PMID 34199813]
7. RPS27A+UBE2A complex activates RNF11 [SIGNOR; PMID 34199813]
8. RPS27A+UBE2B complex activates RNF11 [SIGNOR; PMID 34199813]
9. RPS27A+UBE2C complex activates RNF11 [SIGNOR; PMID 34199813]
10. RPS27A+UBE2D1 complex activates RNF11 [SIGNOR; PMID 34199813]
11. RPS27A+UBE2D2 complex activates RNF11 [SIGNOR; PMID 34199813]
12. RPS27A+UBE2D3 complex activates RNF11 [SIGNOR; PMID 34199813]
13. RPS27A+UBE2D4 complex activates RNF11 [SIGNOR; PMID 34199813]
14. RPS27A+UBE2E1 complex activates RNF11 [SIGNOR; PMID 34199813]
15. RPS27A+UBE2E2 complex activates RNF11 [SIGNOR; PMID 34199813]
16. RPS27A+UBE2E3 complex activates RNF11 [SIGNOR; PMID 34199813]
17. RPS27A+UBE2G1 complex activates RNF11 [SIGNOR; PMID 34199813]
18. RPS27A+UBE2G2 complex activates RNF11 [SIGNOR; PMID 34199813]
19. RPS27A+UBE2H complex activates RNF11 [SIGNOR; PMID 34199813]
20. RPS27A+UBE2I complex activates RNF11 [SIGNOR; PMID 34199813]
21. RPS27A+UBE2J1 complex activates RNF11 [SIGNOR; PMID 34199813]
22. RPS27A+UBE2J2 complex activates RNF11 [SIGNOR; PMID 34199813]
23. RPS27A+UBE2K complex activates RNF11 [SIGNOR; PMID 34199813]
24. RPS27A+UBE2L3 complex activates RNF11 [SIGNOR; PMID 34199813]
25. RPS27A+UBE2L5 complex activates RNF11 [SIGNOR; PMID 34199813]
26. RPS27A+UBE2L6 complex activates RNF11 [SIGNOR; PMID 34199813]
27. RPS27A+UBE2M complex activates RNF11 [SIGNOR; PMID 34199813]
28. RPS27A+UBE2N complex activates RNF11 [SIGNOR; PMID 34199813]
29. RPS27A+UBE2NL complex activates RNF11 [SIGNOR; PMID 34199813]
30. RPS27A+UBE2Q1 complex activates RNF11 [SIGNOR; PMID 34199813]
31. RPS27A+UBE2Q2 complex activates RNF11 [SIGNOR; PMID 34199813]
32. RPS27A+UBE2R2 complex activates RNF11 [SIGNOR; PMID 34199813]
33. RPS27A+UBE2S complex activates RNF11 [SIGNOR; PMID 34199813]
34. RPS27A+UBE2T complex activates RNF11 [SIGNOR; PMID 34199813]
35. RPS27A+UBE2U complex activates RNF11 [SIGNOR; PMID 34199813]
36. RPS27A+UBE2V1 complex activates RNF11 [SIGNOR; PMID 34199813]
37. RPS27A+UBE2V2 complex activates RNF11 [SIGNOR; PMID 34199813]
38. RPS27A+UBE2W complex activates RNF11 [SIGNOR; PMID 34199813]
39. RPS27A+UBE2Z complex activates RNF11 [SIGNOR; PMID 34199813]
40. UBA52+UBE2A complex activates RNF11 [SIGNOR; PMID 34199813]
41. UBA52+UBE2B complex activates RNF11 [SIGNOR; PMID 34199813]
42. UBA52+UBE2C complex activates RNF11 [SIGNOR; PMID 34199813]
43. UBA52+UBE2D1 complex activates RNF11 [SIGNOR; PMID 34199813]
44. UBA52+UBE2D2 complex activates RNF11 [SIGNOR; PMID 34199813]
45. UBA52+UBE2D3 complex activates RNF11 [SIGNOR; PMID 34199813]
46. UBA52+UBE2D4 complex activates RNF11 [SIGNOR; PMID 34199813]
47. UBA52+UBE2E1 complex activates RNF11 [SIGNOR; PMID 34199813]
48. UBA52+UBE2E2 complex activates RNF11 [SIGNOR; PMID 34199813]
49. UBA52+UBE2E3 complex activates RNF11 [SIGNOR; PMID 34199813]
50. UBA52+UBE2G1 complex activates RNF11 [SIGNOR; PMID 34199813]
51. UBA52+UBE2G2 complex activates RNF11 [SIGNOR; PMID 34199813]
52. UBA52+UBE2H complex activates RNF11 [SIGNOR; PMID 34199813]
53. UBA52+UBE2I complex activates RNF11 [SIGNOR; PMID 34199813]
54. UBA52+UBE2J1 complex activates RNF11 [SIGNOR; PMID 34199813]
55. UBA52+UBE2J2 complex activates RNF11 [SIGNOR; PMID 34199813]
56. UBA52+UBE2K complex activates RNF11 [SIGNOR; PMID 34199813]
57. UBA52+UBE2L3 complex activates RNF11 [SIGNOR; PMID 34199813]
58. UBA52+UBE2L5 complex activates RNF11 [SIGNOR; PMID 34199813]
59. UBA52+UBE2L6 complex activates RNF11 [SIGNOR; PMID 34199813]
60. UBA52+UBE2M complex activates RNF11 [SIGNOR; PMID 34199813]
61. UBA52+UBE2N complex activates RNF11 [SIGNOR; PMID 34199813]
62. UBA52+UBE2NL complex activates RNF11 [SIGNOR; PMID 34199813]
63. UBA52+UBE2Q1 complex activates RNF11 [SIGNOR; PMID 34199813]
64. UBA52+UBE2Q2 complex activates RNF11 [SIGNOR; PMID 34199813]
65. UBA52+UBE2R2 complex activates RNF11 [SIGNOR; PMID 34199813]
66. UBA52+UBE2S complex activates RNF11 [SIGNOR; PMID 34199813]
67. UBA52+UBE2T complex activates RNF11 [SIGNOR; PMID 34199813]
68. UBA52+UBE2U complex activates RNF11 [SIGNOR; PMID 34199813]
69. UBA52+UBE2V1 complex activates RNF11 [SIGNOR; PMID 34199813]
70. UBA52+UBE2V2 complex activates RNF11 [SIGNOR; PMID 34199813]
71. UBA52+UBE2W complex activates RNF11 [SIGNOR; PMID 34199813]
72. UBA52+UBE2Z complex activates RNF11 [SIGNOR; PMID 34199813]
73. UBB+UBE2A complex activates RNF11 [SIGNOR; PMID 34199813]
74. UBB+UBE2B complex activates RNF11 [SIGNOR; PMID 34199813]
75. UBB+UBE2C complex activates RNF11 [SIGNOR; PMID 34199813]
76. UBB+UBE2D1 complex activates RNF11 [SIGNOR; PMID 34199813]
77. UBB+UBE2D2 complex activates RNF11 [SIGNOR; PMID 34199813]
78. UBB+UBE2D3 complex activates RNF11 [SIGNOR; PMID 34199813]
79. UBB+UBE2D4 complex activates RNF11 [SIGNOR; PMID 34199813]
80. UBB+UBE2E1 complex activates RNF11 [SIGNOR; PMID 34199813]
81. UBB+UBE2E2 complex activates RNF11 [SIGNOR; PMID 34199813]
82. UBB+UBE2E3 complex activates RNF11 [SIGNOR; PMID 34199813]
83. UBB+UBE2G1 complex activates RNF11 [SIGNOR; PMID 34199813]
84. UBB+UBE2G2 complex activates RNF11 [SIGNOR; PMID 34199813]
85. UBB+UBE2H complex activates RNF11 [SIGNOR; PMID 34199813]
86. UBB+UBE2I complex activates RNF11 [SIGNOR; PMID 34199813]
87. UBB+UBE2J1 complex activates RNF11 [SIGNOR; PMID 34199813]
88. UBB+UBE2J2 complex activates RNF11 [SIGNOR; PMID 34199813]
89. UBB+UBE2K complex activates RNF11 [SIGNOR; PMID 34199813]
90. UBB+UBE2L3 complex activates RNF11 [SIGNOR; PMID 34199813]
91. UBB+UBE2L5 complex activates RNF11 [SIGNOR; PMID 34199813]
92. UBB+UBE2L6 complex activates RNF11 [SIGNOR; PMID 34199813]
93. UBB+UBE2M complex activates RNF11 [SIGNOR; PMID 34199813]
94. UBB+UBE2N complex activates RNF11 [SIGNOR; PMID 34199813]
95. UBB+UBE2NL complex activates RNF11 [SIGNOR; PMID 34199813]
96. UBB+UBE2Q1 complex activates RNF11 [SIGNOR; PMID 34199813]
97. UBB+UBE2Q2 complex activates RNF11 [SIGNOR; PMID 34199813]
98. UBB+UBE2R2 complex activates RNF11 [SIGNOR; PMID 34199813]
99. UBB+UBE2S complex activates RNF11 [SIGNOR; PMID 34199813]
100. UBB+UBE2T complex activates RNF11 [SIGNOR; PMID 34199813]
101. UBB+UBE2U complex activates RNF11 [SIGNOR; PMID 34199813]
102. UBB+UBE2V1 complex activates RNF11 [SIGNOR; PMID 34199813]
103. UBB+UBE2V2 complex activates RNF11 [SIGNOR; PMID 34199813]
104. UBB+UBE2W complex activates RNF11 [SIGNOR; PMID 34199813]
105. UBB+UBE2Z complex activates RNF11 [SIGNOR; PMID 34199813]
106. UBC+UBE2A complex activates RNF11 [SIGNOR; PMID 34199813]
107. UBC+UBE2B complex activates RNF11 [SIGNOR; PMID 34199813]
108. UBC+UBE2C complex activates RNF11 [SIGNOR; PMID 34199813]
109. UBC+UBE2D1 complex activates RNF11 [SIGNOR; PMID 34199813]
110. UBC+UBE2D2 complex activates RNF11 [SIGNOR; PMID 34199813]
111. UBC+UBE2D3 complex activates RNF11 [SIGNOR; PMID 34199813]
112. UBC+UBE2D4 complex activates RNF11 [SIGNOR; PMID 34199813]
113. UBC+UBE2E1 complex activates RNF11 [SIGNOR; PMID 34199813]
114. UBC+UBE2E2 complex activates RNF11 [SIGNOR; PMID 34199813]
115. UBC+UBE2E3 complex activates RNF11 [SIGNOR; PMID 34199813]
116. UBC+UBE2G1 complex activates RNF11 [SIGNOR; PMID 34199813]
117. UBC+UBE2G2 complex activates RNF11 [SIGNOR; PMID 34199813]
118. UBC+UBE2H complex activates RNF11 [SIGNOR; PMID 34199813]
119. UBC+UBE2I complex activates RNF11 [SIGNOR; PMID 34199813]
120. UBC+UBE2J1 complex activates RNF11 [SIGNOR; PMID 34199813]
121. UBC+UBE2J2 complex activates RNF11 [SIGNOR; PMID 34199813]
122. UBC+UBE2K complex activates RNF11 [SIGNOR; PMID 34199813]
123. UBC+UBE2L3 complex activates RNF11 [SIGNOR; PMID 34199813]
124. UBC+UBE2L5 complex activates RNF11 [SIGNOR; PMID 34199813]
125. UBC+UBE2L6 complex activates RNF11 [SIGNOR; PMID 34199813]
126. UBC+UBE2M complex activates RNF11 [SIGNOR; PMID 34199813]
127. UBC+UBE2N complex activates RNF11 [SIGNOR; PMID 34199813]
128. UBC+UBE2NL complex activates RNF11 [SIGNOR; PMID 34199813]
129. UBC+UBE2Q1 complex activates RNF11 [SIGNOR; PMID 34199813]
130. UBC+UBE2Q2 complex activates RNF11 [SIGNOR; PMID 34199813]
131. UBC+UBE2R2 complex activates RNF11 [SIGNOR; PMID 34199813]
132. UBC+UBE2S complex activates RNF11 [SIGNOR; PMID 34199813]
133. UBC+UBE2T complex activates RNF11 [SIGNOR; PMID 34199813]
134. UBC+UBE2U complex activates RNF11 [SIGNOR; PMID 34199813]
135. UBC+UBE2V1 complex activates RNF11 [SIGNOR; PMID 34199813]
136. UBC+UBE2V2 complex activates RNF11 [SIGNOR; PMID 34199813]
137. UBC+UBE2W complex activates RNF11 [SIGNOR; PMID 34199813]
138. UBC+UBE2Z complex activates RNF11 [SIGNOR; PMID 34199813]
139. AR (Androgen receptor) regulates transcription of RNF11 [HTRIdb; PMID 20610535]
140. hsa-miR-146;hsa-miR-146a targets the mRNA of RNF11 [miRTarBase; PMID 23345523]
141. Phosphorylation at Thr135 by AKT1 [HPRD, PhosphoSite, SIGNOR, dbPTM; PMID 16123141]
142. Binding partners, no direction known: ANKRD13A [HINT, SPIKE; PMID 31985874, 15231748]; ASCC2 [HPRD, SPIKE; PMID 15231748]; CALCOCO2 [HPRD, SPIKE; PMID 15231748]; CBLB [HPRD, SPIKE; PMID 15231748, 16189514]; CCDC127 [HPRD, SPIKE; PMID 15231748]; DCUN1D1 [HPRD, SPIKE; PMID 15231748]; EPN1 [HPRD, SPIKE; PMID 15231748]; EPN3 [HPRD, SPIKE; PMID 15231748, 16189514]; EPRS1 [HPRD, SPIKE; PMID 15231748, 16189514]; EPS15 [HPRD, Lit-BM-17, SPIKE; PMID 14755250, 23222715, 24377927, 17145710]; ERCC6 [HPRD, SPIKE; PMID 15231748]; ERCC6 [HPRD, SPIKE; PMID 15231748]; GGA1 [HINT, HPRD, IntAct, Lit-BM-17, SPIKE; PMID 20676133, 25195858, 37219487, 15231748]; GGA3 [HPRD, SPIKE; PMID 15231748]; IKBKG [HPRD, SPIKE; PMID 15231748, 16189514]; MYO6 [HPRD, SPIKE; PMID 15231748]; NEDD4 [HINT, HPRD, IntAct, Lit-BM-17, SPIKE; PMID 20676133, 35044719, 11042109, 15231748, 19953087]; NEDD4L [HPRD, SPIKE; PMID 15231748, 16189514]; OPTN [HPRD, SPIKE; PMID 15231748, 16189514]; PDCD6IP [HPRD, SPIKE; PMID 15231748, 16189514]; POLI [HPRD, SPIKE; PMID 15231748, 16189514]; PTPRC [HPRD, SPIKE; PMID 15231748]; QARS1 [HPRD, HuRI, IntAct, Lit-BM-17, SPIKE; PMID 15231748, 21988832, 32296183, 32814053, 16189514]; RABGEF1 [HPRD, SPIKE; PMID 15231748, 16189514]; RNF168 [HPRD, IntAct, SPIKE; PMID 15231748, 32814053]; RPS27A [HINT, HPRD, IntAct, Lit-BM-17, SPIKE; PMID 14755250, 15231748, 32814053, 16189514]; SNRNP70 [HPRD, SPIKE; PMID 15231748]; STAM2 [HINT, HPRD, IntAct, Lit-BM-17, SPIKE; PMID 23222715, 15231748, 32814053, 24377927, 16713569]; TAX1BP1 [HINT, HPRD, Lit-BM-17, SPIKE; PMID 19131965, 15231748]; TNFAIP3 [HINT, HPRD, Lit-BM-17, SPIKE; PMID 19131965, 15231748, 22507528, 23018911, 20599425]
143. Binding partners, no direction known: TNIP1 [HPRD, SPIKE; PMID 15231748, 16713569]; UBA52 [HPRD, IntAct, SPIKE; PMID 15231748, 32814053]; UBB [HINT, HPRD, IntAct, Lit-BM-17, SPIKE; PMID 14755250, 33961781, 15231748, 16189514]; UBC [HINT, HPRD, Lit-BM-17, SPIKE; PMID 14755250, 20676133, 15231748, 16189514]; UBE2D1 [HINT, HPRD, HuRI, IntAct, Lit-BM-17, SPIKE; PMID 14562029, 19549727, 19690564, 32296183]; UBE2D2 [HINT, HPRD, HuRI, IntAct, Lit-BM-17, SPIKE; PMID 14562029, 15231748, 19549727, 19690564, 32296183]; UBE2D3 [HINT, IntAct, Lit-BM-17, SPIKE; PMID 14562029, 19549727, 19690564]; UBE2D4 [HPRD, HuRI, IntAct, Lit-BM-17, SPIKE; PMID 15231748, 19549727, 19690564, 21516116, 31515488, 32296183, 16189514]; UBE2E1 [Lit-BM-17, SPIKE; PMID 19549727]; UBE2E3 [IntAct, SPIKE; PMID 19549727, 32814053]; UBE2N [HINT, HPRD, IntAct, Lit-BM-17, SPIKE; PMID 18615712, 29537486, 15231748, 19549727, 19690564, 23751493]; UBQLN2 [HPRD, IntAct, SPIKE; PMID 15231748, 32814053, 16713569]; UBQLN4 [HPRD, SPIKE; PMID 15231748, 16713569]; USP5 [HPRD, Lit-BM-17, SPIKE; PMID 15231748, 23751493, 16189514]; WWP2 [HPRD, IntAct, SPIKE; PMID 15231748, 32814053, 16713569]; ZFYVE16 [HPRD, SPIKE; PMID 15231748, 16189514]; ZFYVE9 [HINT, HPRD, Lit-BM-17, SPIKE; PMID 23222715, 24377927, 15231748, 16189514]; ZNF350 [HPRD, SPIKE; PMID 14755250]

Intercellular roles and location: intracellular
SIGNOR pathways: NF-KB Canonical
NetPath pathways: Tumor necrosis factor (TNF) alpha